ARID3A
Type: protein
Organism: Homo sapiens
Identifier: Q99856
Protein name: AT-rich interactive domain-containing protein 3A

Curated causal relations that act on it:
1. GTF2I (General transcription factor II-I) up-regulates the activity of ARID3A by binding.
  Evidence (PMID 16738337; Homo sapiens, B-lymphocyte): In this work, we show that TFII-I directly interacts with human Bright through amino acids in Bright's protein interaction domain and that specific tyrosine residues of TFII-I are essential for Bright-induced activity of an immunoglobulin reporter gene. Moreover, inhibition of TFII-I function in a B-cell line resulted in decreased heavy-chain transcript levels.